Relations of Homo sapiens CBX6 in Comparative Toxicogenomics Database, through Pathway Commons

CBX6 is affected by 17beta-estradiol [PMID 22217510]; Delta(9)-tetrahydrocannabinol [PMID 29691375]; FR900359 [PMID 37730182]; Lactic Acid [PMID 30851411]; Resveratrol [PMID 23557933]; Vitamin E [PMID 19244175]; acrolein [PMID 32699268]; acrylamide [PMID 32763439]; alpha-pinene [PMID 32699268]; atrazine [PMID 22378314]; butanal [PMID 26079696]; cadmium atom [PMID 35301059]; caffeine [PMID 35688186]; cisplatin [PMID 27594783]; cobalt dichloride [PMID 19320972]; cyclosporin A [PMID 20106945]; dicrotophos [PMID 28302478]; dieldrin [PMID 31068361]; genistein [PMID 16705744, 20884965]; hydroquinone O-beta-D-glucopyranoside [PMID 17103032]; iron dichloride [PMID 35984750]; methyl methanesulfonate [PMID 23649840]; methylmercury chloride [PMID 28001369]; nickel dichloride [PMID 17312168]; norethisterone acetate [PMID 22217510].
CBX6 is affected by ozone [PMID 32699268]; paracetamol [PMID 26690555]; quercetin [PMID 21632981]; selenomethionine [PMID 17222674]; silicon dioxide [PMID 25351596]; sulforaphane [PMID 31838189]; trichostatin A [PMID 28542535]; tunicamycin [PMID 22378314, 29453283]; urethane [PMID 28818685]; valproic acid [PMID 23179753]; volatile organic compound [PMID 32699268].